A compound

Properties:
* Formula: C37H61N7O21
* Exact mass: 939.3921
* Mol weight: 939.9145

This compound is N-Acetyl-D-glucosaminyl-N-acetylmuramoyl-L-Ala-D-glutamyl-6-carboxy-L-lysyl-D-alanine.
KEGG compound C04904

Cross-references:
* PubChem: 7454
* ChEBI: 27877
* NIKKAJI: J2.760.267C
